Relations of Homo sapiens SCNN1D in Comparative Toxicogenomics Database, through Pathway Commons
Gene-to-gene relations here were derived automatically, often by joining two papers through a shared chemical. They need not mean that one gene acts on the other.

SCNN1D has its expression controlled by LINC01786 [PMID 33656867].
SCNN1D is affected by 8-(4-chlorophenylthio)-cGMP [PMID 19359370]; Arsenic [PMID 32525701]; CH-223191 [PMID 28655636]; Resveratrol [PMID 23557933]; acrylamide [PMID 32763439]; amiloride [PMID 19359370]; aristolochic acid A [PMID 33212167]; benzo[a]pyrene [PMID 27901495]; benzo[e]pyrene [PMID 30157460]; bisphenol A [PMID 31601247]; lead(0) [PMID 19921347]; methapyrilene [PMID 30157460]; niclosamide [PMID 36318118]; urethane [PMID 28818685]; valproic acid [PMID 29154799].
SCNN1D is in a complex with SCNN1A [PMID 12136275, 14681455, 15821171, 16423824, 21775436, 24043776]; SCNN1B [PMID 12136275, 14681455, 15821171, 16423824, 21775436, 24043776]; SCNN1G [PMID 12136275, 14681455, 15821171, 16423824, 21775436, 24043776].